# Fatty acid elongation: reactions of human microbiome metabolites

Source: MiMeDB, the Microbial Metabolites Database

## Reactions (main precursor => main product)
Malonyl-CoA => 3-Oxooctadecanoyl-CoA; enzyme: Elongation of fatty acids protein 1; found in 1 microbe; source PathBank
Malonyl-CoA => 3-oxoicosanoyl-CoA; enzyme: Elongation of fatty acids protein 1; found in 1 microbe; source PathBank
Malonyl-CoA => 3-oxodocosanoyl-CoA; enzyme: Elongation of fatty acids protein 1; found in 1 microbe; source PathBank
Malonyl-CoA => 3-oxotetracosanoyl-CoA; enzyme: Elongation of fatty acids protein 1; found in 1 microbe, among them Saccharomyces cerevisiae; source PathBank
Malonyl-CoA => 3-oxohexacosanoyl-CoA; enzyme: Elongation of fatty acids protein 1; found in 1 microbe; source PathBank